Pathway figure: Schematic diagram summarizing the known possible TrkB signalling pathways associated with neuronal plasticity
Paper: Receptor Tyrosine Kinases: Molecular Switches Regulating CNS Axon Regeneration. Vasanthy Vigneswara, et al. J Signal Transduct. 2012;2012:361721. PMC3405719, Figure 3

Caption: Schematic diagram summarizing the known possible TrkB signalling pathways associated with neuronal plasticity. Within neurons (dotted square), BDNF can induce three types of Trk B dimers to form: (1) TK+ homodimer; (2) TK ± T1 heterodimer and (3) T1 homodimer. The TK+ homodimer results in activation of PLCγ and PKC, which promote synaptic plasticity. Shc proteins activate the PI3K-Akt pathway and cell survival while Ras-MAPK pathway activation regulates differentiation. The function of the TK ± T1 heterodimer remains unknown. The T1 homodimer is important in synaptic transmission within neurons but a mechanism for this phenomena has not yet been elucidated. However, T1 is the major isoform of TrkB receptors in astrocytes (grey box), which induces release of Rho GDI1 and is involved in a Ca2+ influx in astrocytes. A TTIP (truncated TrkB-interacting protein) binds T1 but its functions are not yet clear. Adapted from [].
